Nitrite (cpd00075) in ModelSEED biochemistry

formula HNO2, charge 0, mass 46.0; SMILES O=NO; InChIKey IOVCWXUNBOPUCH-UHFFFAOYSA-N

Synonyms: NITRITE ION; NO2; NO2(-); NO2-; Nitrit; [NO2](-); dioxidonitrate(1-); dioxonitrate(1-)

KEGG C00088; MetaCyc NITRITE; ChEBI 16301; BiGG no2

Formed in:
- O2 + 2 2-Nitropropane => 2 Nitrite + 2 Acetone (rxn00019, EC 1.13.11.32)
- H2O + Cytochrome c3+ + NO <=> Nitrite + Cytochrome c2+ (rxn00567, EC 1.7.2.1)
- O2 + Hydroxylamine => H2O + Nitrite (rxn00570, EC 1.7.3.4, 1.7.3.6)
- NADH + 2 H+ + Nitrate => H2O + NAD + Nitrite (rxn00571, EC 1.6.6.1, 1.7.1.1)
- NADPH + 2 H+ + Nitrate => H2O + NADP + Nitrite (rxn00572, EC 1.7.1.2, 1.7.1.3)
- 3 H+ + Nitrate => H2O + Nitrite (rxn00574)
- NADPH + O2 + 4 H+ + 2-Nitrophenol => H2O + NADP + Nitrite + Catechol (rxn00597, EC 1.14.13.31)
- 3 H+ + Nitrate + Ferrocytochrome <=> H2O + Nitrite + Ferricytochrome (rxn02205, EC 1.9.6.1)
- NADPH + O2 + H+ + PNP => H2O + NADP + Nitrite + Chinone (rxn03571, EC 1.14.13.-, 1.14.13.167)
- O2 + 4 H+ + 4-Nitrocatechol => H2O + Nitrite + Hydroxyquinol (rxn03577, EC 1.14.-.-)
- 2 H2O + NH3 + 6 Cytochrome c3+ <=> H+ + Nitrite + 6 Cytochrome c2+ (rxn03978, EC 1.7.2.2)
- H+ [outside] + Nitrite [outside] <=> H+ [inside] + Nitrite [inside] (rxn05625)
- H+ [outside] + Nitrite [inside] <=> H+ [inside] + Nitrite [outside] (rxn05626)
- H+ [outside] + Nitrate [inside] + mql7 [inside] <=> H2O [inside] + Nitrite [inside] + Menaquinone 7 [inside] (rxn05748, EC 1.7.99.4)
- 2 H2O + 2 NO + A <=> 2 Nitrite + AH2 (rxn05795, EC 1.7.2.1)
- H2O + NO + Ferricytochrome c2 <=> 2 H+ + Nitrite + Ferrocytochrome c2 (rxn05889, EC 1.7.2.1)
- H2O + NO + Oxidized azurin <=> H+ + Nitrite + Reduced azurin (rxn05890, EC 1.7.2.1)
- 2 H2O + NH3 + 6 Oxidizedferredoxin <=> 7 H+ + Nitrite + 6 Reducedferredoxin (rxn05893, EC 1.7.7.1)
- Nitrate + 2 Ferrocytochrome b <=> H2O + Nitrite + 2 Ferricytochrome b (rxn05895, EC 1.9.6.1)
- H+ + Nitrate + QH2 <=> H2O + Nitrite + Q (rxn06110, EC 1.7.99.4)
- O2 + 2 H+ + Nitrobenzol => Nitrite + Catechol (rxn07520, EC 1.14.-.-)
- Nitrite [inside] <=> Nitrite [outside] (rxn08999)
- H+ [inside] + Nitrate [inside] + Ubiquinol-8 [outside] <=> H2O [inside] + Nitrite [inside] + Ubiquinone-8 [outside] (rxn09000, EC 1.7.99.4)
- H+ [outside] + Nitrate [inside] + Ubiquinol-8 [inside] <=> H2O [inside] + Nitrite [inside] + Ubiquinone-8 [inside] (rxn09001, EC 1.7.99.4)
- H+ [inside] + Nitrate [inside] + Menaquinol 8 [outside] => H2O [inside] + Nitrite [inside] + Menaquinone 8 [outside] (rxn09002, EC 1.7.99.4)
- H+ [outside] + Nitrate [inside] + Menaquinol 8 [inside] => H2O [inside] + Nitrite [inside] + Menaquinone 8 [inside] (rxn09003)
- Nitrite [inside] + Nitrate [outside] <=> Nitrite [outside] + Nitrate [inside] (rxn09004)
- H+ + Nitrate + trdrd <=> H2O + Nitrite + trdox (rxn10966)
- 3 NADH + Nitrate => H2O + 3 NAD + Nitrite (rxn11159)
- H+ + Nitrate + Menaquinol <=> H2O + Nitrite + mql7 (rxn11160)
- 3 H+ + Nitrate + 2 Ferrocytochrome <=> H2O + Nitrite + 2 Ferricytochrome (rxn11973, EC 1.9.6.1)
- 0.5 O2 + 2-Nitropropane => Nitrite + Acetone (rxn12295)
- H+ + Nitrate + Ubiquinol-8 <=> H2O + Nitrite + Ubiquinone-8 (rxn12498, EC 1.7.5.1, 1.7.99.4)
- H+ [inside] + Nitrate [inside] + mql7 [outside] <=> H2O [inside] + Nitrite [inside] + Menaquinone 7 [outside] (rxn13732, EC 1.7.99.4)
- H+ [inside] + Nitrate [inside] + methymenaquinol 7 [outside] <=> H2O [inside] + Nitrite [inside] + methylmenaquinone 7 [outside] (rxn13733, EC 1.7.99.4)
- 2 H+ [inside] + Nitrate [inside] + Ubiquinol-8 [inside] <=> H2O [inside] + 2 H+ [outside] + Nitrite [inside] + Q [inside] (rxn13862)
- H2O + Hydroxylamine + 2 Q <=> Nitrite + 2 QH2 (rxn14202, EC 1.7.3.4)
- O2 + H+ + FMNH2 + Ethylnitronate => H2O + FMN + Acetaldehyde + Nitrite (rxn14250, EC 1.13.12.16)
- 2 NADPH + O2 + 3 H+ + 2-Nitrophenol => H2O + 2 NADP + Nitrite + Catechol (rxn14269, EC 1.14.13.31)
- 3 H+ [outside] + Nitrate [inside] + Cytochrome-C-red [inside] <=> H2O [inside] + Nitrite [inside] + Cytochrome-C-ox [inside] (rxn14427)
- H2O + NO + Cytochrome-C-red <=> H+ + Nitrite + Cytochrome-C-ox (rxn14428)
- NADH + O2 + H+ + 2,4-DNT => NAD + Nitrite + 4-Methyl-5-nitrocatechol (rxn16095, EC 1.14.12.-, 1.14.12.24)
- NADPH + O2 + 4-Methyl-5-nitrocatechol => H2O + NADP + Nitrite + 2-Hydroxy-5-methylquinone (rxn16096, EC 1.13.12.-)
- Nitrate + p-Hydroquinone <=> H2O + Nitrite + C15602 (rxn16339, EC 1.7.5.1)
- 2 H2O + NH3 + 6 Cytochromes-C-Oxidized <=> 7 H+ + Nitrite + 6 Cytochromes-C-Reduced (rxn17263, EC 1.7.2.2)
- O2 + Ethylnitronate <=> Acetaldehyde + Nitrite + Unspecified-Degradation-Products (rxn17393, EC 1.13.12.16)
- 2 H2O + NH3 + 6 Oxidized-ferredoxins <=> 7 H+ + Nitrite + 6 Reduced-ferredoxins (rxn19701, EC 1.7.7.1)
- Nitrate + Reduced-cytochromes <=> Nitrite + Oxidized-cytochromes (rxn20277, EC 1.9.6.1)
- H2O + NO + Cytochromes-C-Oxidized <=> H+ + Nitrite + Cytochromes-C-Reduced (rxn20286, EC 1.7.2.1)
- H2O + NH4OH + 3 NAD-P-OR-NOP <=> 4 H+ + Nitrite + 3 NADH-P-OR-NOP (rxn20287, EC 1.7.1.4)
- NADPH + H+ + Nitroglycerin => NADP + Nitrite + 1,2,3-propanetriol 1,3-dinitrate (rxn20678, EC 1.7.3.-)
- NADPH + H+ + 1,2,3-propanetriol 1,3-dinitrate => NADP + Nitrite + 1-mononitroglycerin (rxn20679, EC 1.7.3.-)
- NADPH + H+ + Nitroglycerin => NADP + Nitrite + 1,2,3-propanetriol 1,2-dinitrate (rxn20680, EC 1.7.3.-)
- NADPH + 3 H+ + 2 1,2,3-propanetriol 1,2-dinitrate => NADP + 2 Nitrite + 2-mononitroglycerol + 1-mononitroglycerin (rxn20681, EC 1.7.3.-)
- H2O + O2 + Nitroalkanes <=> H2O2 + H+ + Nitrite + Aldehydes-Or-Ketones (rxn21341, EC 1.7.3.1)
- H+ + Nitrate + ETR-Quinols <=> H2O + Nitrite + ETR-Quinones (rxn21509, EC 1.7.5.1)
- O2 + 4-Nitrocatechol + NADH-P-OR-NOP <=> H2O + Nitrite + Hydroxybenzoquinone + NAD-P-OR-NOP (rxn22276, EC 1.14.13.166)
- O2 + 5-Nitrosalicylate => Nitrite + 2-oxo-3-(5-oxofuran-2-ylidene)propanoate (rxn23627, EC 1.13.11.-, 1.13.11.64)
- O2 + pyruvic oxime => Pyruvate + Nitrite (rxn23854)
- O2 + H+ + PNP + NADH-P-OR-NOP <=> H2O + Nitrite + Chinone + NAD-P-OR-NOP (rxn25117, EC 1.14.13.167)
- H2O + 4-Nitrocatechol <=> Nitrite + Hydroxyquinol (rxn25119)
- NADH + O2 + H+ + 3-Nitrotoluene => NAD + Nitrite + 4-Methylcatechol (rxn25168)
- O2 + 2 H+ + 2-Nitrotoluene => Nitrite + 3-Methylcatechol (rxn25170)
- NADH + O2 + H+ + 2,6-DNT => NAD + Nitrite + 3-methyl-4-nitrocatechol (rxn25172)
- H+ [outside] + Nitrate [inside] + Menaquinols [inside] <=> H2O [inside] + Nitrite [inside] + Menaquinones [inside] (rxn26054, EC 1.7.5.1)
- 2 H2O + NH3 + 6 Cytochromes-C552-Ox <=> 7 H+ + Nitrite + 6 Cytochromes-C552-Red (rxn26137, EC 1.7.2.2)
- 3 H+ + Nitrate + 2 e- <=> H2O + Nitrite (rxn26151)
- H+ + Nitrate + Ubiquinols <=> H2O + Nitrite + Ubiquinones (rxn26381, EC 1.7.5.1, 1.7.99.4)
- H2O + NO + Cytochromes-C <=> 2 H+ + Nitrite + Cytochromes-C-Reduced (rxn28032, EC 1.7.2.1)
- 2 H2O + NH3 + 5 Oxidized-ferredoxins <=> 7 H+ + Nitrite + 6 Reduced-ferredoxins (rxn28197, EC 1.7.7.1)
- NADH + Nitrate <=> NAD + Nitrite (rxn30739)
- H2O + NH3 + 3 Oxidizedferredoxin + Mitochindrial Hydroxide <=> Nitrite + 3 Reducedferredoxin (rxn34010, EC 1.7.7.2)
- H+ + Nitrate + Phytonadiol => H2O + Nitrite + Vitamin K1 (rxn37044, EC 1.7.5.1)
- H+ + Nitrate + 2-Demethylmenaquinol 8 => H2O + Nitrite + 2-Demethylmenaquinone 8 (rxn37045, EC 1.7.5.1)
- H+ + Nitrate + ubiquinol(9) <=> H2O + Nitrite + Ubiquinone-9 (rxn37046, EC 1.7.5.1, 1.7.99.4)
- H+ + Nitrate + ubiquinol(10) <=> H2O + Nitrite + Ubidecarenone (rxn37047, EC 1.7.5.1, 1.7.99.4)
- NADPH + O2 + 4-Nitrocatechol => H2O + NADP + Nitrite + Hydroxybenzoquinone (rxn37098)
- NADH + O2 + 4-Nitrocatechol => H2O + NAD + Nitrite + Hydroxybenzoquinone (rxn37099)
- NADH + O2 + H+ + PNP => H2O + NAD + Nitrite + Chinone (rxn37365)
- H+ + 4-Nitro-6-oxohepta-2,4-dienedioate <=> Nitrite + 2-oxo-3-(5-oxofuran-2-ylidene)propanoate (rxn40011)
- H2O + Azomycin <=> Nitrite + Imidazol-2-one (rxn40027, EC 3.5.99.9)
- H2O + 2 Cytochrome c3+ + Hydroxylamine <=> 2 H+ + Nitrite + 2 Cytochrome c2+ (rxn40053, EC 1.7.2.6)
- O2 + H+ + Cytochrome c3+ + Hydroxylamine <=> H2O + Nitrite + Cytochrome c2+ (rxn40089, EC 1.7.3.6)
- H2O + O2 + Nitroalkane <=> H2O2 + Nitrite + RCHO (rxn40201)
- H2O + O2 + Nitroalkane <=> H2O2 + Nitrite + Ketone (rxn40202)
- NADH + O2 + H+ + 1-Chloro-3-nitrobenzene => NAD + Nitrite + 4-Chlorocatechol (rxn40522, EC 1.14.12.23)
- H2O + NO + Ferrihemoglobins <=> H+ + Nitrite + Ferrohemoglobins (rxn41331, EC 1.7.2.-)
- H+ + 1,2,3-propanetriol 1,3-dinitrate + NADH-P-OR-NOP <=> Nitrite + 1-mononitroglycerin + NAD-P-OR-NOP (rxn41527, EC 4.99.1.-)
- NADH + O2 + H+ + 3,4-DNT => NAD + Nitrite + 4-methyl-6-nitrocatechol (rxn41714)
- O2 + 2 H+ + 2 Cytochromes-C-Reduced + Nitroxyl <=> H2O + Nitrite + 2 Cytochromes-C-Oxidized (rxn41744)
- NADH + O2 + H+ + 2-Chloronitrobenzene => NAD + Nitrite + 3-Chlorocatechol (rxn42218)
- H+ + 2-mononitroglycerol + NADH-P-OR-NOP <=> Nitrite + Glycerol + NAD-P-OR-NOP (rxn43111)
- NADH + O2 + H+ + 1-Chloro-3-nitrobenzene => NAD + Nitrite + 3-Chlorocatechol (rxn43315)
- 3 H+ [inside] + Nitrate [inside] + Ubiquinols [inside] <=> H2O [inside] + 2 H+ [outside] + Nitrite [inside] + Ubiquinones [inside] (rxn44268)
- H+ + 2,4,6-trinitrophenol dihydride-Meisenheimer complex, aci-nitro form <=> Nitrite + 2,4-dinitrophenol hydride sigma-complex (rxn44291)
- O2 + 4-Methyl-5-nitrocatechol + NADH-P-OR-NOP <=> H2O + Nitrite + 2-Hydroxy-5-methylquinone + NAD-P-OR-NOP (rxn44349, EC 1.14.13.210)
- O2 + 3-aci-Nitropropanoate <=> Nitrite + 3-Oxopropanoate + Unspecified-Degradation-Products (rxn44386, EC 1.13.12.16)
- NADH + O2 + H+ + 4-Nitrotoluene => NAD + Nitrite + 4-Methylcatechol (rxn44519)
- NADH + O2 + H+ + 2-chloro-6-nitrotoluene => NAD + Nitrite + 4-chloro-3-methylcatechol (rxn44872)
- NADH + O2 + H+ + 1,4-dinitrobenzene => NAD + Nitrite + 4-Nitrocatechol (rxn44961)
- 3 H+ [inside] + Nitrate [inside] + Menaquinols [inside] <=> H2O [inside] + 2 H+ [outside] + Nitrite [inside] + Menaquinones [inside] (rxn45148)
- H+ + Nitroglycerin + NADH-P-OR-NOP <=> Nitrite + 1,2,3-propanetriol 1,3-dinitrate + NAD-P-OR-NOP (rxn45226)
- NADH + O2 + H+ + 2-Nitrotoluene => NAD + Nitrite + 3-Methylcatechol (rxn45379)
- H+ + 1-mononitroglycerin + NADH-P-OR-NOP <=> Nitrite + Glycerol + NAD-P-OR-NOP (rxn45452)
- H+ + Nitroglycerin + NADH-P-OR-NOP <=> Nitrite + 1,2,3-propanetriol 1,2-dinitrate + NAD-P-OR-NOP (rxn45631)
- H+ + 4-nitro-6-oxohepta-2,4-dienedioate <=> Nitrite + 2-oxo-3-(5-oxofuran-2-ylidene)propanoate (rxn45721)
- H+ + Nitrate + Menaquinols <=> H2O + Nitrite + Menaquinones (rxn45975)
- NADH + 2 H+ + 2,4-Dinitrophenol <=> NAD + Nitrite + PNP (rxn46061)
- NADH + O2 + H+ + 2,4-DNT => NAD + Nitrite + 4-methyl-3-nitrocatechol (rxn46246)
- NADH + O2 + H+ + 2-chloro-4-nitrotoluene => NAD + Nitrite + 3-chloro-4-methylcatechol (rxn46655)
- NADH + O2 + H+ + 1,3-dinitrobenzene => NAD + Nitrite + 4-Nitrocatechol (rxn46664)
- 3 H+ [inside] + Nitrate [inside] + 2 Cytochromes-C-Reduced [outside] <=> H2O [inside] + Nitrite [inside] + 2 Cytochromes-C-Oxidized [outside] (rxn46891)
- NADH + O2 + H+ + 2,3-dinitrotoluene => NAD + Nitrite + 4-methyl-3-nitrocatechol (rxn46945)
- H2O [inside] + Hydroxylamine [inside] + 4 Cytochromes-C-Oxidized [outside] <=> 4 H+ [inside] + Nitrite [inside] + 4 Cytochromes-C-Reduced [outside] (rxn47502)
- 3 H+ + Nitrate + 2 Cytochromes-C-Reduced <=> H2O + Nitrite + 2 Cytochromes-C-Oxidized (rxn47760, EC 1.9.6.1)
- NADH + O2 + H+ + Nitrobenzol => NAD + Nitrite + Catechol (rxn47840)
- H+ + 1,2,3-propanetriol 1,2-dinitrate + NADH-P-OR-NOP <=> Nitrite + 2-mononitroglycerol + NAD-P-OR-NOP (rxn48161)
- H+ + 1,2,3-propanetriol 1,2-dinitrate + NADH-P-OR-NOP <=> Nitrite + 1-mononitroglycerin + NAD-P-OR-NOP (rxn48244)
- H2O + Hydroxylamine + Ubiquinone-8 + Cytochrome-aa-ox <=> 2 H+ + Nitrite + Ubiquinol-8 + Cytochrome-aa-red (rxn48589)
- 2 H+ + Nitrate + 2 Fe(II)-[cytochrome] <=> H2O + Nitrite + 2 Fe(III)-[cytochrome] (rxn48794)
- 2 H2O + NH3 + 6 Fe(III)-[cytochrome c] <=> 8 H+ + Nitrite + 6 Fe(II)-[cytochrome c] (rxn48806)
- H2O + NO + Fe(III)-[cytochrome c] <=> 2 H+ + Nitrite + Fe(II)-[cytochrome c] (rxn48968)
- 2 H2O + NH3 + 6 oxidized [2Fe-2S]-[ferredoxin] <=> 8 H+ + Nitrite + 6 reduced [2Fe-2S]-[ferredoxin] (rxn49182)
- H2O + O2 + a primary nitroalkane <=> H2O2 + Nitrite + an_aldehyde (rxn49380)
- H2O + O2 + propionate 3-nitronate <=> H2O2 + Nitrite + 3-Oxopropanoate (rxn49473)
- O2 + Nitroethane + FMNH2 => H2O + FMN + Acetaldehyde + Nitrite (rxn49774)
- H2O + O2 + a secondary nitroalkane <=> H2O2 + Nitrite + a ketone (rxn49778)
- O2 + Nitroethane <=> H+ + Acetaldehyde + Nitrite + chemical entity (rxn49843)
- Nitrate + a ubiquinol <=> H2O + Nitrite + a ubiquinone (rxn49860)
- H+ [inside] + Nitrate [outside] + Ubiquinol-8 [inside] <=> H2O [outside] + Nitrite [outside] + Ubiquinone-8 [inside] (rxn49861)
- Nitrate + a menaquinol <=> H2O + Nitrite + a menaquinone (rxn49862)
- H+ + Nitrate + Menaquinol 8 => H2O + Nitrite + Menaquinone 8 (rxn49863)
- 2 H+ [inside] + Nitrate [inside] + a menaquinol [inside] <=> H2O [inside] + 2 H+ [outside] + Nitrite [inside] + a menaquinone [inside] (rxn49864)
- 3 H+ [inside] + Nitrate [inside] + Menaquinol 8 [inside] => H2O [inside] + 2 H+ [outside] + Nitrite [inside] + Menaquinone 8 [inside] (rxn49865)
- 2 H+ [inside] + Nitrate [inside] + a ubiquinol [inside] <=> H2O [inside] + 2 H+ [outside] + Nitrite [inside] + a ubiquinone [inside] (rxn49866)
- 3 H+ [inside] + Nitrate [inside] + Ubiquinol-8 [inside] <=> H2O [inside] + 2 H+ [outside] + Nitrite [inside] + Ubiquinone-8 [inside] (rxn49867)
- H2O + Hydroxylamine + 4 Fe(III)-[cytochrome c] <=> 5 H+ + Nitrite + 4 Fe(II)-[cytochrome c] (rxn52008)
- O2 + H+ + Nitroxyl + 2 Fe(II)-[cytochrome c] <=> H2O + Nitrite + 2 Fe(III)-[cytochrome c] (rxn52011)
- NADH + O2 + 4-Methyl-5-nitrocatechol => H2O + NAD + Nitrite + 2-Hydroxy-5-methylquinone (rxn52538)
- H+ + Nitrate + a quinol <=> H2O + Nitrite + a_quinone (rxn54033)
- H2O + 3 O2 + 3 propionate 3-nitronate => H2O2 + 2 H+ + Nitrite + 3 3-Oxopropanoate + 2 Nitrate (rxn54275)
- 8-nitro-cGMP + L-cysteinyl-[protein] <=> H+ + Nitrite + S-(guanosine 3',5'-cyclic phosphate)-L-cysteinyl-[protein] (rxn55007)
- H+ + 2-nitrobutanedioate <=> Nitrite + Fumarate (rxn56652)
- H+ [inside] + Nitrate [outside] + Ubiquinols [inside] <=> H2O [outside] + Nitrite [outside] + Ubiquinones [inside] (rxn58556)
- H+ [inside] + Nitrate [outside] + Menaquinols [inside] <=> H2O [outside] + Nitrite [outside] + Menaquinones [inside] (rxn58682)
- 3 H+ [inside] + Nitrate [inside] + ETR-Quinols [inside] <=> H2O [inside] + 2 H+ [outside] + Nitrite [inside] + ETR-Quinones [inside] (rxn58849)
- 3 H+ [inside] + Nitrate [inside] + MKH2-9 [inside] => H2O [inside] + 2 H+ [outside] + Nitrite [inside] + MK-9 [inside] (rxn58853)
- H+ + 2-nitrobutanedioate <=> Nitrite + Fumarate (rxn58895)
- 2 H+ [outside] + Nitrate [outside] + 2 e- [inside] <=> H2O [outside] + Nitrite [outside] (rxn59221)
- 2 H+ [inside] + Nitrate [inside] + 2 e- [outside] <=> H2O [inside] + Nitrite [inside] (rxn59222)
Consumed in:
- 3 NADH + 4 H+ + Nitrite => 2 H2O + 3 NAD + NH3 (rxn00568, EC 1.6.6.-, 1.7.1.15)
- 3 NADPH + 4 H+ + Nitrite => 2 H2O + 3 NADP + NH3 (rxn00569, EC 1.7.1.4)
- H2O2 + Acetaldehyde + Nitrite <=> H2O + O2 + Nitroethane (rxn00573, EC 1.7.3.1)
- Nitrite + Cytochrome c3+ <=> Cytochrome c2+ + Nitrate (rxn00820, EC 1.7.99.4)
- H2O2 + Nitrite + 3-Oxopropanoate <=> H2O + O2 + 3-aci-Nitropropanoate (rxn01175, EC 1.7.3.5)
- H2O + Nitrite + 2 Oxidizedferredoxin <=> 3 H+ + Nitrate + 2 Reducedferredoxin (rxn05894, EC 1.7.7.2)
- Nitrite + A <=> Nitrate + AH2 (rxn05896, EC 1.7.99.4)
- 6 H+ + Nitrite + Quinol + 6 e- <=> 3 H2O + p-Aminophenol (rxn06920)
- H+ [inside] + Nitrite [inside] + 3 Ubiquinol-8 [outside] <=> 2 H2O [inside] + NH3 [inside] + 3 Ubiquinone-8 [outside] (rxn09018)
- H+ [inside] + Nitrite [inside] + 3 Menaquinol 8 [outside] => 2 H2O [inside] + NH3 [inside] + 3 Menaquinone 8 [outside] (rxn09019)
- 3 NADH + 3 H+ + Nitrite => H2O + 3 NAD + NH3 (rxn11161)
- H+ + Nitrite + 3 Ubiquinol-8 <=> 2 H2O + NH3 + 3 Ubiquinone-8 (rxn13647)
- H+ + Nitrite + 3 Menaquinol 8 => 2 H2O + NH3 + 3 Menaquinone 8 (rxn13648)
- H+ [inside] + Nitrite [inside] + 3 methymenaquinol 7 [outside] <=> 2 H2O [inside] + NH3 [inside] + 3 methylmenaquinone 7 [outside] (rxn13734, EC 1.7.2.2)
- H+ [inside] + Nitrite [inside] + 3 mql7 [outside] <=> 2 H2O [inside] + NH3 [inside] + 3 Menaquinone 7 [outside] (rxn13735, EC 1.7.2.2)
- 3 NADH + 4 H+ + Nitrite => H2O + 3 NAD + NH4OH (rxn13808, EC 1.7.1.4)
- H2O + Nitrite + 2 Cytochrome c3+ <=> H+ + 2 Cytochrome c2+ + Nitrate (rxn14173, EC 1.7.99.4)
- O2 + 2 Nitrite => 2 H+ + 2 Nitrate (rxn14184)
- H2O + Nitrite + A <=> Nitrate + AH2 (rxn14358, EC 1.7.99.4)
- 3 NADPH + 4 H+ + Nitrite => H2O + 3 NADP + NH4OH (rxn14395, EC 1.7.1.4)
- 3 Nitrite <=> H2O + H+ + Nitrate + 2 NO (rxn16597, EC 1.7.6.1)
- H2O + Nitrite + 2 Oxidized-ferredoxins <=> 3 H+ + Nitrate + 2 Reduced-ferredoxins (rxn17266, EC 1.7.7.2)
- H2O + Nitrite + NAD-P-OR-NOP <=> 2 H+ + Nitrate + NADH-P-OR-NOP (rxn20279, EC 1.7.1.2)
- H2O + Nitrite + Acceptor <=> Nitrate + Donor-H2 (rxn20280, EC 1.7.99.4)
- H2O + Nitrite + Cytochromes-C-Oxidized <=> 3 H+ + Nitrate + Cytochromes-C-Reduced (rxn20694, EC 1.7.2.-)
- 3 H+ + Nitrite + Donor-H2 <=> H2O + Hydroxylamine + Acceptor (rxn23852)
- 4 H+ + Nitrite + 3 NADH-P-OR-NOP <=> 2 H2O + NH3 + 3 NAD-P-OR-NOP (rxn26394, EC 1.7.1.4)
- Nitrite + 6 Reduced-ferredoxins <=> H2O + NH3 + 6 Oxidized-ferredoxins (rxn28196, EC 1.7.7.-)
- 2 H+ + Nitrite + 2 e- <=> H2O + Nitrate (rxn28219)
- 7 H+ + Nitrite + 6 e- <=> 2 H2O + NH3 (rxn28790)
- Nitrite + 6 Reduced-ferredoxins <=> NH3 + 6 Oxidized-ferredoxins (rxn30778)
- Nitrite + Reducedferredoxin <=> H2O + NH3 + Oxidizedferredoxin (rxn31402)
- H2O + NADP + Nitrite + Chinone => NADPH + O2 + ADP + PNP (rxn31699, EC 1.14.13.-)
- NH3 + Nitrite => 2 H2O + H+ + N2 (rxn40264)
- 4 H+ + Nitrite + 4 e- <=> H2O + Hydroxylamine (rxn44664)
- H+ + Nitrite + e- <=> H2O + NO (rxn47181)
- H+ + Nitrite + 2 Donor-H2 <=> H2O + Hydroxylamine + 2 Acceptor (rxn48275)
- H2O + Nitrite + Sulfur-Acceptors <=> 3 H+ + Nitrate + Donor-H2 (rxn49386)
- H2O + Nitrite + 2 oxidized [2Fe-2S]-[ferredoxin] <=> 2 H+ + Nitrate + 2 reduced [2Fe-2S]-[ferredoxin] (rxn49436)
- 2 H+ [outside] + Nitrite [outside] + 3 a ubiquinol [inside] <=> 2 H2O [outside] + NH3 [outside] + 3 a ubiquinone [inside] (rxn49868)
- 2 H+ [outside] + Nitrite [outside] + 3 Ubiquinol-8 [inside] <=> 2 H2O [outside] + NH3 [outside] + H+ [inside] + 3 Ubiquinone-8 [inside] (rxn49869)
- 2 H+ [outside] + Nitrite [outside] + 3 a menaquinol [inside] <=> 2 H2O [outside] + NH3 [outside] + 3 a menaquinone [inside] (rxn49870)
- 2 H+ [outside] + Nitrite [outside] + 3 Menaquinol 8 [inside] => 2 H2O [outside] + NH3 [outside] + H+ [inside] + 3 Menaquinone 8 [inside] (rxn49871)
- ATP + Nitrite + 3-amino-2-hydroxy-4-methoxybenzoate => H2O + PPi + AMP + H+ + cremeomycin (rxn56643)
- Nitrite + 5-oxo-L-lysine => 2 H2O + 6-diazo-5-oxo-L-norleucine (rxn58943)
- 5 H+ [inside] + Nitrite [inside] + 4 e- [outside] <=> H2O [inside] + Hydroxylamine [inside] (rxn59179)
- 2 H+ [outside] + Nitrite [outside] + e- [inside] <=> H2O [outside] + NO [outside] (rxn59188)
- 8 H+ [outside] + Nitrite [outside] + 6 e- [inside] <=> 2 H2O [outside] + NH3 [outside] (rxn59207)
- 8 H+ [inside] + Nitrite [inside] + 6 e- [outside] <=> 2 H2O [inside] + NH3 [inside] (rxn59220)
- Nitrite + pyrrolomycin C <=> pyrrolomycin G (rxn59431)